Reaction: NADP+ + 3alpha,7alpha,12alpha-Trihydroxy-5beta-cholanate <-> H+ + NADPH + 3alpha,12alpha-Dihydroxy-7-oxo-5beta-cholanate (SABIO-RK)

Clostridium perfringens: 7alpha-hydroxysteroid dehydrogenase (EC 1.1.1.159). Source: Degradation of steroids by intestinal bacteria. II. Enzymes catalysing the oxidoreduction of the 3 alpha-, 7 alpha- and 12 alpha-hydroxyl groups in cholic acid, and the dehydroxylation of the 7-hydroxyl group (PMID 4392598).
  - 3alpha,7alpha,12alpha-Trihydroxy-5beta-cholanate + NADP+ => NADPH + 3alpha,12alpha-Dihydroxy-7-oxo-5beta-cholanate + H+; rate law Michaelis-Menten; pH 8.8, 22 °C; Km(3alpha,7alpha,12alpha-Trihydroxy-5beta-cholanate) 0.00048 M, concentration(3alpha,7alpha,12alpha-Trihydroxy-5beta-cholanate) 4e-05 to 0.001 M, concentration(NADP+) 0.000267 M
  - NADP+ + 3alpha,7alpha,12alpha-Trihydroxy-5beta-cholanate => NADPH + 3alpha,12alpha-Dihydroxy-7-oxo-5beta-cholanate + H+; rate law Michaelis-Menten; pH 7, 22 °C; concentration(NADP+) 0.000267 M, concentration(3alpha,7alpha,12alpha-Trihydroxy-5beta-cholanate) 4e-05 to 0.001 M, Km(3alpha,7alpha,12alpha-Trihydroxy-5beta-cholanate) 0.00047 M
  - NADP+ + 3alpha,7alpha,12alpha-Trihydroxy-5beta-cholanate => 3alpha,12alpha-Dihydroxy-7-oxo-5beta-cholanate + NADPH + H+; rate law Michaelis-Menten; pH 9.5, 22 °C; concentration(NADP+) 0.000267 M, concentration(3alpha,7alpha,12alpha-Trihydroxy-5beta-cholanate) 4e-05 to 0.001 M, Km(3alpha,7alpha,12alpha-Trihydroxy-5beta-cholanate) 4.6e-05 M
  - 3alpha,7alpha,12alpha-Trihydroxy-5beta-cholanate + NADP+ => H+ + NADPH + 3alpha,12alpha-Dihydroxy-7-oxo-5beta-cholanate; rate law Michaelis-Menten; pH 9.5, 22 °C; concentration(3alpha,7alpha,12alpha-Trihydroxy-5beta-cholanate) 4e-05 to 0.001 M, concentration(NADP+) 0.000267 M, Km(3alpha,7alpha,12alpha-Trihydroxy-5beta-cholanate) 0.00025 M